Pathway: adenosylcobalamin biosynthesis
Organism: Xanthobacter versatilis

Class: Cofactor biosynthesis

Member: Cobyric acid synthase, gene cobQ (Xaut_3778), UniProt A7ILW0
  Function: Catalyzes amidations at positions B, D, E, and G on adenosylcobyrinic A,C-diamide. NH(2) groups are provided by glutamine, and one molecule of ATP is hydrogenolyzed for each amidation.
  Evidence for the pathway: by sequence model

Sub-pathway: adenosylcobalamin from cob(II)yrinate a,c-diamide
Step 7 of 7: Adenosylcobinamide-GDP ribazoletransferase, gene cobS (Xaut_4260), UniProt A7IB66, EC 2.7.8.26
  alpha-ribazole + adenosylcob(III)inamide-GDP = adenosylcob(III)alamin + GMP + H(+) [RHEA:16049]
  alpha-ribazole 5'-phosphate + adenosylcob(III)inamide-GDP = adenosylcob(III)alamin 5'-phosphate + GMP + H(+) [RHEA:23560]
  Cofactors: Mg(2+)
  Location: Cell inner membrane; Multi-pass membrane protein
  Function: Joins adenosylcobinamide-GDP and alpha-ribazole to generate adenosylcobalamin (Ado-cobalamin). Also synthesizes adenosylcobalamin 5'-phosphate from adenosylcobinamide-GDP and alpha-ribazole 5'-phosphate.
  Evidence for the pathway: by sequence model
